Organism: Thermosynechococcus vestitus (strain NIES-2133 / IAM M-273 / BP-1)

Sub-pathway: UDP from UMP (UMPK route)
Step 1 of 1: Uridylate kinase, gene pyrH (tll0260), UniProt Q8DM63, EC 2.7.4.22
  UMP + ATP = UDP + ADP [RHEA:24400]
  Regulation: Inhibited by UTP.
  Location: Cytoplasm
  Function: Catalyzes the reversible phosphorylation of UMP to UDP.
  Evidence for the pathway: by sequence model

Sub-pathway: CTP from UDP
Step 2 of 2: CTP synthase, gene pyrG (tll0768), UniProt Q8DKT7, EC 6.3.4.2
  UTP + L-glutamine + ATP + H2O = CTP + L-glutamate + ADP + phosphate + 2 H(+) [RHEA:26426]
  L-glutamine + H2O = L-glutamate + NH4(+) [RHEA:15889]
  UTP + NH4(+) + ATP = CTP + ADP + phosphate + 2 H(+) [RHEA:16597]
  Regulation: Allosterically activated by GTP, when glutamine is the substrate; GTP has no effect on the reaction when ammonia is the substrate. The allosteric effector GTP functions by stabilizing the protein conformation that binds the tetrahedral intermediate(s) formed during glutamine hydrolysis. Inhibited by the product CTP, via allosteric rather than competitive inhibition.
  Evidence for the pathway: by sequence model

Pathway: CTP biosynthesis via de novo pathway (pyrimidine metabolism) in Thermosynechococcus vestitus (strain NIES-2133 / IAM M-273 / BP-1).
